Pathway figure: mTOR signaling and its regulation by DGKs
Paper: The Role and Regulation of mTOR in T Lymphocyte Function. Thomas F. O’Brien, et al. Arch Immunol Ther Exp (Warsz). ;60(3):173-181. PMC3376380, Fig. 1
Text mining of the figure suggests these Homo sapiens genes: TSC2, RHEB, TSC1, RICTOR, MTOR

Caption: mTOR signaling and its regulation by DGKs. mTOR signaling is mediated by two signaling complexes, raptor-containing mTORC1 and rictor containing mTORC2. DAG, generated by PLCγ1 following TCR engagement, activates the RasGRP1-Ras-Erk1/2 pathway. The pathway plays important roles for mTORC1 and mTORC2 activation in T cells. DGKs negatively control both mTORC1 and mTORC2 signaling by terminating DAG in T cells.
